MNXR153904: Formation of 3,5-dihydrodoil simvastatin

Reaction: simvastatin + O2 + NADPH = NADP(+) + 3',5'-dihydrodiol-simvastatin-lactone form + H2O
Not balanced or not checked.
Compounds:
- simvastatin (MNXM21753; chebi:9150), C25H38O5, charge 0, SMILES CCC(C)(C)C(=O)O[C@H]1C[C@@H](C)C=C2C=C[C@H](C)[C@H](CC[C@@H]3C[C@@H](O)CC(=O)O3)[C@H]21
- O2 (MNXM735438; chebi:15379), O2, charge 0, SMILES O=O
- NADPH (MNXM738702; chebi:57783), C21H26N7O17P3, charge -4, SMILES NC(=O)C1=CN([C@@H]2O[C@H](COP(=O)([O-])OP(=O)([O-])OC[C@H]3O[C@@H](N4C=NC5=C4N=CN=C5N)[C@H](OP(=O)([O-])[O-])[C@@H]3O)[C@@H](O)[C@H]2O)C=CC1
- NADP(+) (MNXM5; chebi:58349), C21H25N7O17P3, charge -3, SMILES NC(=O)C1=CC=C[N+]([C@@H]2O[C@H](COP(=O)([O-])OP(=O)([O-])OC[C@H]3O[C@@H](N4C=NC5=C4N=CN=C5N)[C@H](OP(=O)([O-])[O-])[C@@H]3O)[C@@H](O)[C@H]2O)=C1
- 3',5'-dihydrodiol-simvastatin-lactone form (MNXM744421; biggM:35dsmv), C25H40O7, charge 0, SMILES CCC(C)(C)C(=O)OC1CC(C)C(O)C2=CC(O)C(C)C(CCC3CC(O)CC(=O)O3)C21
- H2O (WATER; mnx:WATER), H2O, charge 0, SMILES [H]O[H]

The same reaction in each source database:
- BiGG 35DSMVhep (Formation of 3,5-dihydrodoil simvastatin): H2O H2O + Nicotinamide adenine dinucleotide phosphate + 3',5'-dihydrodiol-simvastatin-lactone form = H+ + Nicotinamide adenine dinucleotide phosphate - reduced + O2 O2 + Simvastatin lactone form
- VMH 35DSMVhep: O2 + h + Nicotinamide adenine dinucleotide phosphate - reduced + simvastatin lactone form => Water + Nicotinamide adenine dinucleotide phosphate + 3,5-dihydrodiol-simvastatin-lactone form
